Curated chemical-gene interactions, Comparative Toxicogenomics Database
Organism: Anas platyrhynchos

The compound results in increased activity of protein:
- GSR (PMID 16840252)

Interactions in context:
- phosphoric acid inhibits the reaction [the compound results in increased activity of GSR protein] (PMID 16840252)

Compound: Lead (MeSH D007854)
